Pathway figure: Ku70 as a Cytosolic DNA Sensor in Innate Immunity and Beyond
Paper: The Role of Ku70 as a Cytosolic DNA Sensor in Innate Immunity and Beyond. Hongyan Sui, et al. Front Cell Infect Microbiol. 2021;11:761983. PMC8566972, F3
Possible Homo sapiens genes, matched automatically to the figure's text: TBK1, IRF3, IRF7, IRF1, IFNG, IL2, MTOR, CCL5, CCL3, PARP1
Possible Mus musculus genes, matched automatically to the figure's text: Tbk1, Irf3, Irf7, Irf1, Ifng, Il2, Mtor, Ccl5, Ccl3, Parp1

Caption: The involvement of Ku70 as a cytosolic DNA sensor to activate the innate immune response. Ku70 is identified as a cytosolic DNA sensor that induces type III IFNs through a STING-TBK1-IRF3, IRF1, and IRF7 signaling pathway. In this signaling pathway, cytoplasmic translocation of Ku70 is an initial and essential step (black arrows) (; ; ); Ku70 and Ku80, together with DNA-PKcs (DNA-PK), are also involved in a STING-dependent () (solid arrow) and STING-independent () (dashed arrow) pathway to induce type I IFNs (red arrows). Ku70 is reported to sense HTLV-1 transcription intermediate product ssDNA90 and interacts with STING to induce IFNs and inflammatory cytokines, thereby modulating HTLV-1 replication () (brown arrows). The Ku70/80 heterodimer recognizes HBV-infection-derived DNA, then activates DNA-PKcs and PARP1 to induce CCL3 and CCL5 inflammatory cytokines () (green arrows). DNA-PK (the complex of DNA-PKcs, Ku70, and Ku80) senses aging-related cytoplasmic DNA in CD4+ T cells. This DNA sensing then induces T-cell proliferation and activation, as well as autoimmunity through the ZAK-AKT-mTOR pathway () (blue arrows). This illustration was created by using BioRender.
